OptFlux repository model iYali4: Steroid biosynthesis
Organism: Yarrowia lipolytica CLIB122
41 reactions and 18 genes.

- oleoyl-CoA_C39H68N7O17P3S + episterol_C28H46O <=> coenzyme A_C21H36N7O16P3S + episteryl oleate in the endoplasmic reticulum membrane. acyl-CoA:sterol acyltransferase (oleoyl-CoA:episterol), ER membrane (EC 2.3.1.26), encoded by YALI0F06578g.
- oleoyl-CoA_C39H68N7O17P3S + ergosterol_C28H44O <=> coenzyme A_C21H36N7O16P3S + ergosteryl oleate_C46H76O2 in the endoplasmic reticulum membrane. acyl-CoA:sterol acyltransferase (oleoyl-CoA:ergosterol), ER membrane (EC 2.3.1.26), encoded by YALI0F06578g.
- oleoyl-CoA_C39H68N7O17P3S + fecosterol_C28H46O <=> coenzyme A_C21H36N7O16P3S + fecosteryl oleate_C46H78O2 in the endoplasmic reticulum membrane. acyl-CoA:sterol acyltransferase (oleoyl-CoA:fecosterol), ER membrane (EC 2.3.1.26), encoded by YALI0F06578g.
- oleoyl-CoA_C39H68N7O17P3S + lanosterol_C30H50O <=> coenzyme A_C21H36N7O16P3S + lanosteryl oleate in the endoplasmic reticulum membrane. acyl-CoA:sterol acyltransferase (oleoyl-CoA:lanosterol), ER membrane (EC 2.3.1.26), encoded by YALI0F06578g.
- oleoyl-CoA_C39H68N7O17P3S + zymosterol_C27H44O <=> coenzyme A_C21H36N7O16P3S + zymosteryl oleate_C45H76O2 in the endoplasmic reticulum membrane. acyl-CoA:sterol acyltransferase (oleoyl-CoA:zymosterol), ER membrane (EC 2.3.1.26), encoded by YALI0F06578g.
- episterol_C28H46O + palmitoleoyl-CoA_C37H64N7O17P3S <=> coenzyme A_C21H36N7O16P3S + episteryl palmitoleate in the endoplasmic reticulum membrane. acyl-CoA:sterol acyltransferase (palmitoleoyl-CoA:episterol), ER membrane (EC 2.3.1.26), encoded by YALI0F06578g.
- ergosterol_C28H44O + palmitoleoyl-CoA_C37H64N7O17P3S <=> coenzyme A_C21H36N7O16P3S + ergosteryl palmitoleate_C44H72O2 in the endoplasmic reticulum membrane. acyl-CoA:sterol acyltransferase (palmitoleoyl-CoA:ergosterol), ER membrane (EC 2.3.1.26), encoded by YALI0F06578g.
- fecosterol_C28H46O + palmitoleoyl-CoA_C37H64N7O17P3S <=> coenzyme A_C21H36N7O16P3S + fecosteryl palmitoleate_C44H74O2 in the endoplasmic reticulum membrane. acyl-CoA:sterol acyltransferase (palmitoleoyl-CoA:fecosterol), ER membrane (EC 2.3.1.26), encoded by YALI0F06578g.
- lanosterol_C30H50O + palmitoleoyl-CoA_C37H64N7O17P3S <=> coenzyme A_C21H36N7O16P3S + lanosteryl palmitoleate in the endoplasmic reticulum membrane. acyl-CoA:sterol acyltransferase (palmitoleoyl-CoA:lanosterol), ER membrane (EC 2.3.1.26), encoded by YALI0F06578g.
- zymosterol_C27H44O + palmitoleoyl-CoA_C37H64N7O17P3S <=> coenzyme A_C21H36N7O16P3S + zymosteryl palmitoleate_C43H72O2 in the endoplasmic reticulum membrane. acyl-CoA:sterol acyltransferase (palmitoleoyl-CoA:zymosterol), ER membrane (EC 2.3.1.26), encoded by YALI0F06578g.
- H+_p+1 + NADPH_C21H30N7O17P3 + ergosta-5,7,22,24(28)-tetraen-3beta-ol_C28H42O => NADP(+)_C21H28N7O17P3 + ergosterol_C28H44O in the endoplasmic reticulum. C-s24 sterol reductase (EC 1.3.1.71), encoded by YALI0D19206g.
- (S)-2,3-epoxysqualene_C30H50O => lanosterol_C30H50O in the cytoplasm. lanosterol synthase (EC 5.4.99.7), encoded by YALI0F04378g.
- 2 H+_p+1 + 3 NADPH_C21H30N7O17P3 + 3 oxygen_O2 + lanosterol_C30H50O => 4 H2O_H2O + formate_CH2O2 + 3 NADP(+)_C21H28N7O17P3 + 4,4-dimethyl-5alpha-cholesta-8,14,24-trien-3beta-ol_C29H46O in the cytoplasm. cytochrome P450 lanosterol 14-alpha-demethylase (NADP) (EC 1.14.13.70), encoded by YALI0D04422g and YALI0B05126g.
- H+_p+1 + NADPH_C21H30N7O17P3 + 4,4-dimethyl-5alpha-cholesta-8,14,24-trien-3beta-ol_C29H46O => NADP(+)_C21H28N7O17P3 + 14-demethyllanosterol_C29H48O in the cytoplasm. C-14 sterol reductase (EC 1.3.1.70), encoded by YALI0B23298g.
- 3 H+_p+1 + 3 NADPH_C21H30N7O17P3 + 3 oxygen_O2 + 14-demethyllanosterol_C29H48O => 4 H2O_H2O + 3 NADP(+)_C21H28N7O17P3 + 4beta-methylzymosterol-4alpha-carboxylic acid_C29H46O3 in the cytoplasm. C-4 sterol methyl oxidase (4,4-dimethylzymosterol) (EC 1.14.13.72), encoded by YALI0F11297g.
- NAD_C21H27N7O14P2 + 4beta-methylzymosterol-4alpha-carboxylic acid_C29H46O3 => H+_p+1 + carbon dioxide_CO2 + NADH_C21H29N7O14P2 + 3-dehydro-4-methylzymosterol_C28H44O in the cytoplasm. C-3 sterol dehydrogenase (4-methylzymosterol) (EC 1.1.1.170), encoded by YALI0C22165g.
- H+_p+1 + NADPH_C21H30N7O17P3 + oxygen_O2 + ergosta-5,7,24(28)-trien-3beta-ol_C28H44O => 2 H2O_H2O + NADP(+)_C21H28N7O17P3 + ergosta-5,7,22,24(28)-tetraen-3beta-ol_C28H42O in the cytoplasm. C-22 sterol desaturase (NADP), encoded by YALI0A18062g.
- NADP(+)_C21H28N7O17P3 + zymosterol intermediate 1c_C29H46O2 => H+_p+1 + NADPH_C21H30N7O17P3 + carbon dioxide_CO2 + zymosterol intermediate 2_C27H42O in the cytoplasm. C-3 sterol dehydrogenase (EC 1.1.1.170), encoded by YALI0C22165g.
- H+_p+1 + NADPH_C21H30N7O17P3 + 3-dehydro-4-methylzymosterol_C28H44O => NADP(+)_C21H28N7O17P3 + 4alpha-methylzymosterol_C28H46O in the cytoplasm. C-3 sterol keto reductase (4-methylzymosterol) (EC 1.1.1.270), encoded by YALI0B17644g.
- H+_p+1 + NADPH_C21H30N7O17P3 + oxygen_O2 + 4alpha-methylzymosterol_C28H46O => H2O_H2O + NADP(+)_C21H28N7O17P3 + zymosterol intermediate 1a_C28H46O2 in the cytoplasm. C-4 methyl sterol oxidase (EC 1.14.13.72), encoded by YALI0F11297g.
- H+_p+1 + NADPH_C21H30N7O17P3 + oxygen_O2 + zymosterol intermediate 1a_C28H46O2 => 2 H2O_H2O + NADP(+)_C21H28N7O17P3 + zymosterol intermediate 1b_C28H44O2 in the cytoplasm. C-4 methyl sterol oxidase (EC 1.14.13.72), encoded by YALI0F11297g.
- H+_p+1 + NADPH_C21H30N7O17P3 + oxygen_O2 + zymosterol intermediate 1b_C28H44O2 => H2O_H2O + NADP(+)_C21H28N7O17P3 + zymosterol intermediate 1c_C29H46O2 in the cytoplasm. C-4 methyl sterol oxidase (EC 1.14.13.72), encoded by YALI0F11297g.
- H+_p+1 + NADPH_C21H30N7O17P3 + zymosterol intermediate 2_C27H42O => NADP(+)_C21H28N7O17P3 + zymosterol_C27H44O in the cytoplasm. C-3 sterol keto reductase (zymosterol) (EC 1.1.1.270), encoded by YALI0B17644g.
- S-adenosyl-L-methionine_C15H22N6O5S + zymosterol_C27H44O => H+_p+1 + S-adenosyl-L-homocysteine_C14H20N6O5S + fecosterol_C28H46O in the cytoplasm. S-adenosyl-methionine delta-24-sterol-c-methyltransferase (EC 2.1.1.41), encoded by YALI0F08701g.
- H+_p+1 + NADPH_C21H30N7O17P3 + oxygen_O2 + episterol_C28H46O => 2 H2O_H2O + NADP(+)_C21H28N7O17P3 + ergosta-5,7,24(28)-trien-3beta-ol_C28H44O in the cytoplasm. C-5 sterol desaturase (EC 1.14.21.6), encoded by YALI0D20878g.
- H+_p+1 + NADPH_C21H30N7O17P3 + 2 farnesyl diphosphate_C15H25O7P2 => NADP(+)_C21H28N7O17P3 + 2 diphosphate_H4O7P2 + squalene_C30H50 in the cytoplasm. squalene synthase (EC 2.5.1.21), encoded by YALI0A10076g.
- fecosterol_C28H46O => episterol_C28H46O in the cytoplasm. C-8 sterol isomerase (EC 5.-.-.-), encoded by YALI0B17204g or YALI0E32065g.
- H+_p+1 + oxygen_O2 + NADH_C21H29N7O14P2 + squalene_C30H50 => H2O_H2O + (S)-2,3-epoxysqualene_C30H50O + NAD_C21H27N7O14P2 in the endoplasmic reticulum. squalene epoxidase (NAD) (EC 1.14.13.132), encoded by YALI0E15730g.
- H+_p+1 + NADPH_C21H30N7O17P3 + oxygen_O2 + squalene_C30H50 => NADP(+)_C21H28N7O17P3 + H2O_H2O + (S)-2,3-epoxysqualene_C30H50O in the endoplasmic reticulum. squalene epoxidase (NADP) (EC 1.14.13.132), encoded by YALI0E15730g.
- ergosteryl palmitoleate_C44H72O2 + H2O_H2O => ergosterol_C28H44O + H+_p+1 + palmitoleate_C16H30O2 in the lipid particle. ergosteryl ester hydrolase (16:1), lipid particle, encoded by YALI0E32035g or YALI0E00528g.
- H2O_H2O + ergosteryl oleate_C46H76O2 => ergosterol_C28H44O + H+_p+1 + oleate_C18H34O2 in the lipid particle. ergosteryl ester hydrolase (18:1), lipid particle, encoded by YALI0E32035g or YALI0E00528g.
- H2O_H2O + episteryl palmitoleate => H+_p+1 + palmitoleate_C16H30O2 + episterol_C28H46O in the lipid particle. episteryl ester hydrolase (16:1), lipid particle, encoded by YALI0E00528g.
- H2O_H2O + episteryl oleate => H+_p+1 + oleate_C18H34O2 + episterol_C28H46O in the lipid particle. episteryl ester hydrolase (18:1), lipid particle, encoded by YALI0E00528g.
- H2O_H2O + fecosteryl palmitoleate_C44H74O2 => H+_p+1 + palmitoleate_C16H30O2 + fecosterol_C28H46O in the lipid particle. fecosteryl ester hydrolase (16:1), lipid particle, encoded by YALI0E00528g.
- H2O_H2O + fecosteryl oleate_C46H78O2 => H+_p+1 + oleate_C18H34O2 + fecosterol_C28H46O in the lipid particle. fecosteryl ester hydrolase (18:1), lipid particle, encoded by YALI0E00528g.
- H2O_H2O + lanosteryl palmitoleate => H+_p+1 + palmitoleate_C16H30O2 + lanosterol_C30H50O in the lipid particle. lanosteryl ester hydrolase (16:1), lipid particle, encoded by YALI0E00528g.
- H2O_H2O + lanosteryl oleate => H+_p+1 + oleate_C18H34O2 + lanosterol_C30H50O in the lipid particle. lanosteryl ester hydrolase (18:1), lipid particle, encoded by YALI0E00528g.
- H2O_H2O + zymosteryl palmitoleate_C43H72O2 => H+_p+1 + palmitoleate_C16H30O2 + zymosterol_C27H44O in the lipid particle. zymosteryl ester hydrolase (16:1), lipid particle, encoded by YALI0E00528g.
- H2O_H2O + zymosteryl oleate_C45H76O2 => H+_p+1 + oleate_C18H34O2 + zymosterol_C27H44O in the lipid particle. zymosteryl ester hydrolase (18:1), lipid particle, encoded by YALI0E00528g.
- H2O_H2O + zymosteryl palmitoleate_C43H72O2 => H+_p+1 + zymosterol_C27H44O + palmitoleate_C16H30O2 in the cell envelope. zymosteryl ester hydrolase (16:1), cell envelope, encoded by YALI0E00528g.
- H2O_H2O + zymosteryl oleate_C45H76O2 => H+_p+1 + zymosterol_C27H44O + oleate_C18H34O2 in the cell envelope. zymosteryl ester hydrolase (18:1), cell envelope, encoded by YALI0E00528g.

Genes: YALI0F06578g, YALI0B23298g, YALI0A18062g, YALI0C22165g, YALI0B17644g, YALI0F11297g, YALI0D20878g, YALI0B17204g, YALI0E32065g, YALI0D19206g, YALI0D04422g, YALI0B05126g, YALI0F04378g, YALI0F08701g, YALI0E15730g, YALI0A10076g, YALI0E32035g, YALI0E00528g